probable transcriptional regulator (PA3135)

Organism: Pseudomonas aeruginosa PAO1
Location: Cytoplasmic
General function: regulation of transcription, DNA-templated
Specific function: sequence-specific DNA binding transcription factor activity

Gene Ontology
Function: sequence-specific DNA binding transcription factor activity
Process: regulation of transcription, DNA-templated